Reaction: 5-methylaminomethyl-2-thiouridine(34) in tRNA (MNXM1089959) + S-adenosyl-L-homocysteine (MNXM1102167) = 5-aminomethyl-2-thiouridine(34) in tRNA (MNXM1089961) + S-adenosyl-L-methionine (MNXM1363767)
Not balanced or not checked.
Compounds:
- 5-methylaminomethyl-2-thiouridine(34) in tRNA (MNXM1089959; rheaG:10195)
- S-adenosyl-L-homocysteine (MNXM1102167; chebi:57856), C14H20N6O5S, charge 0, SMILES NC1=NC=NC2=C1N=CN2[C@@H]1O[C@H](CSCC[C@H]([NH3+])C(=O)[O-])[C@@H](O)[C@H]1O
- 5-aminomethyl-2-thiouridine(34) in tRNA (MNXM1089961; rheaG:10197)
- S-adenosyl-L-methionine (MNXM1363767; chebi:59789), C15H23N6O5S, charge 1, SMILES C[S+](CC[C@H]([NH3+])C(=O)[O-])C[C@H]1O[C@@H](N2C=NC3=C2N=CN=C3N)[C@H](O)[C@@H]1O

The same reaction in each source database:
- Rhea: 5-aminomethyl-2-thiouridine(34) in tRNA + S-adenosyl-L-methionine = 5-methylaminomethyl-2-thiouridine(34) in tRNA + S-adenosyl-L-homocysteine + H(+)

Names: tRNA 5-(aminomethyl)-2-thiouridylate-methyltransferase
EC numbers: 2.1.1.61 (tRNA 5-(aminomethyl)-2-thiouridylate-methyltransferase)
Source identifiers: Rhea 19569
MetaNetX MNXR166029
